Organism: Mus musculus
Source: MouseCyc (gene list; steps from MetaCyc)

Reaction steps:
1. H2O + L-arginine => urea + L-ornithine (EC 3.5.3.1)
2. L-ornithine + 2-oxoglutarate => L-glutamate + L-glutamate 5-semialdehyde (EC 2.6.1.13)
3. L-glutamate 5-semialdehyde <=> H+ + H2O + (S)-1-pyrroline-5-carboxylate (spontaneous)
4. (S)-1-pyrroline-5-carboxylate + NAD(P)H + 2 H+ => L-proline + NAD(P)+ (EC 1.5.1.2)

Genes (6): Pycr2, Pycr1, Pycr3, Oat, Arg1, Arg2

Pathway name: arginine degradation VI (arginase 2 pathway)

Identifier: ARG-PRO-PWY
Pathway class: L-arginine Degradation
Linked pathways: L-proline -> L-proline degradation I
Expected taxonomic range: Viridiplantae; Cyanobacteriota; Fungi
Key reactions: arginase; pyrroline-5-carboxylate reductase
References: PMID 6997271, 7009582, 8759304, 14263163, 10648527

Summary (from the reference record of this pathway):
General Background

Arginase-mediated L-arginine degradation is widely distributed in the biosphere and is found in all primary kingdoms [PMID 8759304]. The first step in this process, catalyzed by the enzyme arginase, is the hydrolysis of L-arginine to form L-ornithine and urea.

There are many variations of the arginase pathway, since the fate of the products of the arginase reaction may be different in different organisms. Variants of arginase-based L-arginine-degradation pathways include L-arginine degradation I (arginase pathway), L-arginine degradation VI (arginase 2 pathway), and L-arginine degradation VII (arginase 3 pathway).

About This Pathway

The preferred nitrogen sources of Saccharomyces cerevisiae are ammonia, L-asparagine, and L-glutamine. However, if these sources are not available, Saccharomyces cerevisiae is able to utilize arginine as its sole nitrogen source.

Earlier work has established that Saccharomyces cerevisiae converts L-arginine via L-ornithine to L-glutamate-5-semialdehyde, which undergoes a spontaneous cyclization reaction, forming (S)-1-pyrroline-5-carboxylate (P5C). This sequence of reactions is identical to the "classical" arginase pathway (see L-arginine degradation I (arginase pathway)) [PMID 14263163]. However, while in the "classical" pathway P5C is coverted to L-glutamate, it was shown that in Saccharomyces cerevisiae it is converted to L-proline by the enzyme P5C reductase [PMID 6997271]. The L-proline that is formed is then catabolized to L-glutamate by the normal L-proline degradation pathway (see L-proline degradation).

Since P5C is also an intermediate in the L-proline degradation pathway, it occurs twice in the path from L-arginine to L-glutamate. Thus P5C can be converted to either L-glutamate (by the enzyme Δ1-pyrroline-5-carboxylate dehydrogenase) or to L-proline by P5C reductase [PMID 6997271]. Futile cycling between L-proline and P5C is prevented by subcellular compartmentalization - while Δ1-pyrroline-5-carboxylate dehydrogenase is a mitochondrial enzyme, P5C reductase is located in the cytoplasm [PMID 7009582].

The first two enzyme in this pathway, arginase and ornithine aminotransferase, are inducible by L-arginine. pyrroline-5-carboxylate reductase is constitutive, and the last two enzymes ( proline dehydrogenase and Δ1-pyrroline-5-carboxylate dehydrogenase) are inducible by L-proline.

There has also been a report that the cyanobacterium Synechocystis sp. PCC 6803 utilizes the same pathway, catabolizing L-arginine into L-proline, which is eventually converted to L-glutamate [PMID 10648527]. The authors suggest that the bacteria utilize this pathway as part of the process of conversion of the cyanobacterial storage compound cyanophycin (multi-L-arginyl-poly-L-aspartate) into L-glutamine, a preferred nitrogen source.
